MNXR191762: reaction in the MetaNetX namespace

Reaction: a mycofactocinol (MNXM1134531) + (R)-carvone (MNXM1370994) = a mycofactocinone (MNXM1134532) + (-)-cis-carveol (MNXM6487)
Not balanced or not checked.
Compounds:
- a mycofactocinol (MNXM1134531; metacycM:Mycofactocinols), C19H26NO8*, charge 0, SMILES [*]O[C@H]1[C@H](O)[C@@H](O)[C@H](OC2=CC=C(CC3NC(O)=C(O)C3(C)C)C=C2)O[C@@H]1CO
- (R)-carvone (MNXM1370994; chebi:15400), C10H14O, charge 0, SMILES C=C(C)[C@@H]1CC=C(C)C(=O)C1
- a mycofactocinone (MNXM1134532; metacycM:Mycofactocinones), C19H24NO8*, charge 0, SMILES [*]O[C@H]1[C@H](O)[C@@H](O)[C@H](OC2=CC=C(CC3NC(=O)C(=O)C3(C)C)C=C2)O[C@@H]1CO
- (-)-cis-carveol (MNXM6487; chebi:227), C10H16O, charge 0, SMILES C=C(C)[C@@H]1CC=C(C)[C@H](O)C1
EC numbers: 1.1.98

The same reaction in each source database:
- MetaCyc RXN-9404: (-)-cis-carveol + a mycofactocinone => (-)-carvone + a mycofactocinol
